Phosphonates import ATP-binding protein PhnC (phnC, b4106, UniProt P16677)

Organism: Escherichia coli K-12 MG1655
EC: 7.3.2.2
Location: Cell inner membrane; Peripheral membrane protein
General function: Inorganic ion transport and metabolism
Specific function: Part of the ABC transporter complex PhnCDE involved in phosphonates, phosphate esters, phosphite and phosphate import. Responsible for energy coupling to the transport system

Reactions
Adenosine triphosphate + Water + DL-O-Phosphoserine => Hydrogen ion + Phosphate + Adenosine diphosphate + DL-O-Phosphoserine + ADP
Adenosine triphosphate + Water + phosphonate(Out) => ADP + Inorganic phosphate + phosphonate(In)

Metabolites
3-Aminopropylphosphonate; Adenosine triphosphate; ADP; DL-O-Phosphoserine; Hydrogen ion; Inorganic phosphate; Phosphate; Water

Gene Ontology
Component: cell part; membrane
Function: adenyl nucleotide binding; adenyl ribonucleotide binding; anion transmembrane transporter activity; ATP binding; ATPase activity; binding; catalytic activity; hydrolase activity; hydrolase activity, acting on acid anhydrides; hydrolase activity, acting on acid anhydrides, in phosphorus-containing anhydrides; ion transmembrane transporter activity; nucleoside binding; nucleoside-triphosphatase activity; nucleotide binding; organic anion transmembrane transporter activity; phosphonate transmembrane transporter activity; phosphonate transmembrane-transporting ATPase activity; purine nucleoside binding; pyrophosphatase activity; substrate-specific transmembrane transporter activity; transmembrane transporter activity; transporter activity
Process: anion transport; establishment of localization; ion transport; organic anion transport; phosphonate transport; transport

References
PMID 9278503, PMID 7610040, PMID 2155230, PMID 16738553, PMID 1840580, PMID 1846145, PMID 8388873